RHEA:86735: 2-bromo-4-chlorophenol + AH2 = 4-chlorophenol + bromide + A + H(+)

Left side:
- 2-bromo-4-chlorophenol: CHEBI:747300; formula C6H4BrClO, charge 0
- AH2 [hydrogen donor]: CHEBI:17499; formula H2R, charge 0; SMILES [H]*[H]
Right side:
- 4-chlorophenol: CHEBI:28078; formula C6H5ClO, charge 0; SMILES Oc1ccc(Cl)cc1
- bromide: CHEBI:15858; formula Br, charge -1; SMILES [Br-]
- A [hydrogen acceptor]: CHEBI:13193; formula R, charge 0; SMILES *
- H(+) [hydron]: CHEBI:15378; formula H, charge 1; SMILES [H+]
Status: approved, chemically balanced.

Enzymes curated in Swiss-Prot (1 proteins, 1 organisms):
- Desulfitobacterium dehalogenans (strain ATCC 51507 / DSM 9161 / JW/IU-DC1): cprA, ortho-chlorophenol reductive dehalogenase (Q9XD04; physiological direction left-to-right; experimental; PMID:10400648)

Literature: PMID:10400648
